Curated chemical-gene interactions, Comparative Toxicogenomics Database
Organism: organism not stated

The compound affects the expression of:
- PLAUR, SERPINE1 (PMID 21788198)

The compound results in decreased activity of protein:
- ACHE (PMID 21251949)

The compound results in decreased expression of:
- CCL2 (PMID 21788198)

Compound: 3-iodo-2-propynylbutylcarbamate (MeSH C106572)
